LPP (Homo sapiens): relations recorded in PhosphoSitePlus

LPP has its phosphorylation controlled by SRC [PMID 12522270, 15144186, 15570572, 15592455, 15659558, 15951569 and 17 more].